EC 3.1.4.53: 3',5'-cyclic-AMP phosphodiesterase (BRENDA) (part 2 of 6)
Reaction: adenosine 3',5'-cyclic phosphate + H2O = AMP

Baillie, G.S.; Adams, D.R.; Bhari, N.; Houslay, T.M.; Vadrevu, S.; Meng, D.; Li, X.; Dunlop, A.; Milligan, G.; Bolger, G.B.; Klussmann, E.; Houslay, M.D. Mapping binding sites for the PDE4D5 cAMP-specific phosphodiesterase to the N- and C-domains of beta-arrestin using spot-immobilized peptide arrays (2007), Biochem. J., 404, 71-80.
Organisms: Homo sapiens
Protein: PDE4D (Q08499) (isoforms PDE4D3 and PDE4D5)
Natural substrates and products: interaction of PDE4D5 with both the N- and C-domains of beta-arrestin 2 are essential for beta2-adrenoceptor regulation
Subunits: isoform PDE4D interacts with beta-arrestin. Identification of a binding site in the beta-arrestin 2 N-domain for the common PDE4D catalytic unit and two regions in the beta-arrestin 2 C domain that confer specificity for PDE4D5 binding. Reduced interaction of PDE4D5 with beta-arrestin mutants R26A, K18A, or T20A. R286, D291, and L215-H220 of beta-arrestin are important for binding PDE4D5, but not for PDE4D3. Interactions of PDE4D5 with both the N- and C-terminal domains of beta-arrestin are essential for beta2-adrenoceptor regulation
Cloning: expression in Escherichia coli as N-terminal glutathione S-transferase-fusion protein
Application: medicine (interactions of PDE4D5 with both the N- and C-terminal domains of beta-arrestin are essential for beta2-adrenoceptor regulation)
Names used: PDE4D5

Wang, H.; Peng, M.S.; Chen, Y.; Geng, J.; Robinson, H.; Houslay, M.D.; Cai, J.; Ke, H. Structures of the four subfamilies of phosphodiesterase-4 provide insight into the selectivity of their inhibitors (2007), Biochem. J., 408, 193-201.
Organisms: Homo sapiens
Protein: PDE4A (P27815), PDE4D (Q08499) (isoform PDE4B2B; isoform PDE4C2; PDE4A (P27815): isoform PDE4A10; PDE4D (Q08499): isoform PDE4D2)
Substrates and products: cAMP + H2O -> 5'-AMP; cGMP + H2O -> 5'-GMP
Inhibitors (-): 4-[8-(3-nitrophenyl)-[1,7]naphthyridin-6-yl]benzoic acid (i.e. NVP; i.e. NVP; i.e. NVP)
IC50: 0.00057 mM for 4-[8-(3-nitrophenyl)-[1,7]naphthyridin-6-yl]benzoic acid (pH 7.5, 25°C); 0.00065 mM for 4-[8-(3-nitrophenyl)-[1,7]naphthyridin-6-yl]benzoic acid (pH 7.5, 25°C); 0.0033 mM for 4-[8-(3-nitrophenyl)-[1,7]naphthyridin-6-yl]benzoic acid (pH 7.5, 25°C); 0.0057 mM for 4-[8-(3-nitrophenyl)-[1,7]naphthyridin-6-yl]benzoic acid (pH 7.5, 25°C)
KM: 0.0008 mM for cAMP (pH 7.5, 25°C); 0.0015 mM for cAMP (pH 7.5, 25°C); 0.0045 mM for cAMP (pH 7.5, 25°C); 0.0051 mM for cAMP (pH 7.5, 25°C); 0.24 mM for cGMP (pH 7.5, 25°C); 0.427 mM for cGMP (pH 7.5, 25°C)
kcat: 0.48 s-1 for cGMP (pH 7.5, 25°C); 0.66 s-1 for cAMP (pH 7.5, 25°C); 1.19 s-1 for cGMP (pH 7.5, 25°C); 1.56 s-1 for cAMP (pH 7.5, 25°C); 5.4 s-1 for cAMP (pH 7.5, 25°C); 6.7 s-1 for cAMP (pH 7.5, 25°C)
Crystal structure: in complex with inhibitor 4-[8-(3-nitrophenyl)-[1,7]naphthyridin-6-yl]benzoic acid, comparison with isoforms PDE4A, PDE4B, PDE4C. Inhibitor binds in the same conformation to the deep cAMP substrate pocket and interacts with the same residues in each instance. Detailed structural comparison; in complex with inhibitor 4-[8-(3-nitrophenyl)-[1,7]naphthyridin-6-yl]benzoic acid, comparison with isoforms PDE4A, PDE4C, PDE4D. Inhibitor binds in the same conformation to the deep cAMP substrate pocket and interacts with the same resiudues in each instance. Detailed structural comparison; in complex with inhibitor 4-[8-(3-nitrophenyl)-[1,7]naphthyridin-6-yl]benzoic acid, comparison with isoforms PDE4B, PDE4C, PDE4D. Inhibitor binds in the same conformation to the deep cAMP substrate pocket and interacts with the same residues in each instance. Detailed structural comparison; unliganded, detailed structural comparison with isoforms PDE4A, PDE4B, PDE4C

Mackenzie, K.F.; Topping, E.C.; Bugaj-Gaweda, B.; Deng, C.; Cheung, Y.F.; Olsen, A.E.; Stockard, C.R.; Mitchell, L.H.; Baillie, G.S.; Grizzle, W.E.; Devivo, M.; Houslay, M.D.; Wang, D.; Bolger, G.B. Human PDE4A8, a novel brain-expressed PDE4 cAMP-specific phosphodiesterase that has undergone rapid evolutionary change (2007), Biochem. J., 411, 361-369.
Organisms: Homo sapiens
Protein: PDE4A (P27815) (PDE4A (P27815): isoform PDE4A8)
Inhibitors (-): cilomilast; rolipram
IC50: 0.000011 mM for rolipram; 0.000101 mM for cilomilast
Localisation: cytosol (predominant localization, recombinant protein expressed in COS-7 cell); cytosol (when expressed in COS-7 cells, PDE4A8 localizes predominantly in the cytosol, but 20% of the enzyme is associated with membrane fractions); membrane (about 20% of protein is associated with membrane, recombinant protein expressed in COS-7 cell); membrane (when expressed in COS-7 cells, PDE4A8 localizes predominantly in the cytosol, but 20% of the enzyme is associated with membrane fractions)
Source tissue: brain; brain (and skeletal muscle, predominant expression); cerebellum; cerebral cortex; skeletal muscle; skeletal muscle (and brain, predominant expression); spinal cord; testis
Post-translational modification: phosphoprotein (phosphorylation of enzyme by cAMP-dependent protein kinase at S123); phosphoprotein (phosphorylation by cAMP-dependent protein kinase)
Subunits: x * 125000, SDS-PAGE, recombinant protein
Molecular weight: 125000 Da (x * 125000, SDS-PAGE, recombinant protein)
Cloning: expression in COS-7 cell; When expressed in COS-7 cells, PDE4A8 localizes predominantly in the cytosol, but 20% of the enzyme was associated with membrane fractions
Names used: PDE4A8; phosphodiesterase 4 isoform A8

Suzuki, H.; Sawanishi, H.; Nomura, M.; Shimada, T.; Miyamoto, K. Effects of 1-benzylxanthines on cyclic AMP phosphodiesterase 4 isoenzyme (2006), Biol. Pharm. Bull., 29, 131-134.
Organisms: Cavia porcellus
Protein: isoform PDE4
Inhibitors (-): 1-(2,4-dichlorobenzyl)-7-(2-oxopropyl)-3-propyl-3,7-dihydro-1H-purine-2,6-dione; 1-(2-methylbenzyl)-3-propyl-3,7-dihydro-1H-purine-2,6-dione; 1-(2-methylbenzyl)-7-(2-oxopropyl)-3-propyl-3,7-dihydro-1H-purine-2,6-dione; 1-(3-chlorobenzyl)-3-propyl-3,7-dihydro-1H-purine-2,6-dione; 1-(3-chlorobenzyl)-7-(2-oxopropyl)-3-propyl-3,7-dihydro-1H-purine-2,6-dione; 1-(3-methylbenzyl)-3-propyl-3,7-dihydro-1H-purine-2,6-dione; 1-(4-chlorobenzyl)-3-propyl-3,7-dihydro-1H-purine-2,6-dione; 1-(4-chlorobenzyl)-7-(2-oxopropyl)-3-propyl-3,7-dihydro-1H-purine-2,6-dione; 1-(4-methylbenzyl)-3-propyl-3,7-dihydro-1H-purine-2,6-dione; 1-(4-methylbenzyl)-7-(2-oxopropyl)-3-propyl-3,7-dihydro-1H-purine-2,6-dione; 1-benzyl-7-(2-oxopropyl)-3-propyl-3,7-dihydro-1H-purine-2,6-dione; rolipram
IC50: 0.0001 mM for rolipram; 0.0001 mM for 1-(2,4-dichlorobenzyl)-7-(2-oxopropyl)-3-propyl-3,7-dihydro-1H-purine-2,6-dione; 0.0002 mM for 1-(4-chlorobenzyl)-3-propyl-3,7-dihydro-1H-purine-2,6-dione; 0.0006 mM for 1-(4-chlorobenzyl)-7-(2-oxopropyl)-3-propyl-3,7-dihydro-1H-purine-2,6-dione; 0.0009 mM for 1-(4-methylbenzyl)-3-propyl-3,7-dihydro-1H-purine-2,6-dione; 0.0009 mM for 1-(2-methylbenzyl)-7-(2-oxopropyl)-3-propyl-3,7-dihydro-1H-purine-2,6-dione; 0.0011 mM for 1-(2-methylbenzyl)-3-propyl-3,7-dihydro-1H-purine-2,6-dione; 0.0012 mM for 1-(3-chlorobenzyl)-3-propyl-3,7-dihydro-1H-purine-2,6-dione; 0.0012 mM for 1-benzyl-7-(2-oxopropyl)-3-propyl-3,7-dihydro-1H-purine-2,6-dione; 0.002 mM for 1-(4-methylbenzyl)-7-(2-oxopropyl)-3-propyl-3,7-dihydro-1H-purine-2,6-dione; 0.0024 mM for 1-(3-chlorobenzyl)-7-(2-oxopropyl)-3-propyl-3,7-dihydro-1H-purine-2,6-dione; 0.0034 mM for 1-(3-methylbenzyl)-3-propyl-3,7-dihydro-1H-purine-2,6-dione
Source tissue: brain

Levallet, G.; Levallet, J.; Bouraima-Lelong, H.; Bonnamy, P.J. Expression of the cAMP-phosphodiesterase PDE4D isoforms and age-related changes in follicle-stimulating hormone-stimulated PDE4 activities in immature rat sertoli cells (2007), Biol. Reprod., 76, 794-803.
Organisms: Rattus norvegicus
Protein: isoform PDE4D, short variants PDE4D1 and PDE4D2 are transcriptionally regulated by follicle-stimulating hormone
Natural substrates and products: almost all the PDE4D isoforms, known as the main cAMP-regulated rolipramsensitive PDE in Sertoli cells, are expressed throughout the early postpartum period, whereas only the short PDE4D isoforms (PDE4D1 and PDE4D2) are transcriptionally regulated by FSH
Activators (+): follicle-stimulating hormone (stimulation)
Localisation: microsome (short variant PDE4D1 is mainly particulate); the soluble PDE4 activities are mainly related to the long PDE4D isoforms and short PDE4D1 is predominantly particulate; soluble (long variants of PDE4D are mainly soluble)
Source tissue: Sertoli cell (immature cell. Almost all PDE4D variants are expressed throughout the early postpartum period with a specific increase in PDE4 activity in both soluble and particulate fraction of 20 day old Sertoli cells); Sertoli cell (isolated from 10-, 20-, and 30-days-old rats. Specific increase in PDE4 activity in both the soluble and particulate subcellular fractions of 20-days-old Sertoli cells. Almost all the PDE4D isoforms, known as the main cAMP-regulated rolipramsensitive PDE in Sertoli cells, are expressed throughout the early postpartum period, whereas only the short PDE4D isoforms (PDE4D1 and PDE4D2) are transcriptionally regulated by FSH. The subcellular distribution and expression of PDE4D proteins are unaffected by the developmental status of the Sertoli cells. Only the expression of short PDE4D1 appears to be upregulated by FSH and only in 20-days-old Sertoli cells, which suggests phenotype-dependent differential regulation of Pde4d1 mRNA translation)
Names used: PDE4D

Xiong, Y.; Lu, H.T.; Li, Y.; Yang, G.F.; Zhan, C.G. Characterization of a catalytic ligand bridging metal ions in phosphodiesterases 4 and 5 by molecular dynamics simulations and hybrid quantum mechanical/molecular mechanical calculations (2006), Biophys. J., 91, 1858-1867.
Organisms: Homo sapiens
Protein: isoform PDE4
Crystal structure: molecular dynamics simulations. The second bridging ligand in the active site is HO- rather than H2O, serving as a nucleophile to initialize the catalytic hydrolysis of cAMP

Smith, K.J.; Baillie, G.S.; Hyde, E.I.; Li, X.; Houslay, T.M.; McCahill, A.; Dunlop, A.J.; Bolger, G.B.; Klussmann, E.; Adams, D.R.; Houslay, M.D. 1H NMR structural and functional characterisation of a cAMP-specific phosphodiesterase-4D5 (PDE4D5) N-terminal region peptide that disrupts PDE4D5 interaction with the signalling scaffold proteins, beta-arrestin and RACK1 (2007), Cell. Signal., 19, 2612-2624.
Organisms: Homo sapiens
Protein: PDE4D (Q08499) (isoform PDE4D5)
Source tissue: HEK-293B2 cell
Crystal structure: NMR and CD analysis of the N-terminal 38mer peptide of isoform PDE4D5 which contains the entire signaling scaffold protein RACK1 interaction domain together with a portion of the beta-arrestin binding site. The peptiode has a distinct amphipathic helical structure. Study on binding to RACK1 and to beta-arrestin
Application: molecular biology (development of cell-permeable peptide reagents based upon the N-terminal region of PDE4D5 that allow for the selective disruption of PDE4D5 targeting to specific signalling scaffolds, namely beta-arrestin and RACK1)
Names used: cAMP-specific phosphodiesterase-4D5; PDE4D5

Uckert, S.; Oelke, M.; Stief, C.G.; Andersson, K.E.; Jonas, U.; Hedlund, P. Immunohistochemical distribution of cAMP- and cGMP-phosphodiesterase (PDE) isoenzymes in the human prostate (2006), Eur. Urol., 49, 740-745.
Organisms: Homo sapiens
Protein: isoform PDE4
Source tissue: prostate (abundantly present in the fibromusclular stroma as well as in glandular structures of the transition zone)

Oberholzer, M.; Marti, G.; Baresic, M.; Kunz, S.; Hemphill, A.; Seebeck, T. The Trypanosoma brucei cAMP phosphodiesterases TbrPDEB1 and TbrPDEB2: flagellar enzymes that are essential for parasite virulence (2007), FASEB J., 21, 720-731.
Organisms: Trypanosoma brucei
Protein: Tb09.160.3630 (Q38F42), Tb09.160.3590 (Q38F46), PDEB1 (Q8WQX9) (Tb09.160.3630 (Q38F42): isoform PDEB2; Tb09.160.3590 (Q38F46): isoform PDEB2)
Natural substrates and products: TbrPDEB1 and TbrPDEB2 are essential for virulence, making them valuable potential targets for new PDE-inhibitor based trypanocidal drugs
Localisation: cytoplasm; cytoplasm (TbrPDEB2 is distributed between flagellum and cytoplasm); flagellum; flagellum (TbrPDEB2 is distributed between flagellum and cytoplasm)
Source tissue: bloodstream form
Variants: enzyme knock-down by RNAi reveals that it may be complemented by isoform PDEB1, but simultaneous ablation of PDEB1 and PDEB2 leads to cell death in bloodstream form trypanosomes. In vivo application of RNAi completely prevents infection and eliminates ongoing infections; enzyme knock-down by RNAi reveals that it may be complemented by isoform PDEB2, but simultaneous ablation of PDEB1 and PDEB2 leads to cell death in bloodstream form trypanosomes. In vivo application of RNAi completely prevents infection and eliminates ongoing infections
Application: medicine (enzyme knock-down by RNAi reveals that it may be complemented by isoform PDEB1, but simultaneous ablation of PDEB1 and PDEB2 leads to cell death in bloodstream form trypanosomes. In vivo application of RNAi completely prevents infection and eliminates ongoing infections); medicine (enzyme knock-down by RNAi reveals that it may be complemented by isoform PDEB2, but simultaneous ablation of PDEB1 and PDEB2 leads to cell death in bloodstream form trypanosomes. In vivo application of RNAi completely prevents infection and eliminates ongoing infections); medicine (TbrPDEB1 and TbrPDEB2 are essential for virulence, making them valuable potential targets for new PDE-inhibitor based trypanocidal drugs)
Names used: PDEB1; TbrPDEB1; TbrPDEB2

Charlie, N.K.; Thomure, A.M.; Schade, M.A.; Miller, K.G. The Dunce cAMP phosphodiesterase PDE-4 negatively regulates G alpha(s)-dependent and G alpha(s)-independent cAMP pools in the Caenorhabditis elegans synaptic signaling network (2006), Genetics, 173, 111-130.
Organisms: Caenorhabditis elegans
Natural substrates and products: isoform PDE4 regulates both GalphaS-dependent and GalphaS-indeoendent cAMP pools in the neurons controling locomotion rate
Source tissue: nervous system (strong expression of isoform PDE4 throughout the nervous system)
Variants: D448N (mutation in conserved active site residue, loss of enzyme function does not affect steady-state acetylcholine release or reception)

Wang, H.; Robinson, H.; Ke, H. The molecular basis for different recognition of substrates by phosphodiesterase families 4 and 10 (2007), J. Mol. Biol., 371, 302-307.
Organisms: Homo sapiens
Protein: isoform PDE4D2
Crystal structure: catalytic domain of inactive mutant D201N in complex with substrate cAMP at 1.56 A resolution. Q369 forms only one hydrogen bond ith the adenine of cAMP. Structural comparison between isoform PDE4D2-cAMP and PDE10A2-cAMP shows an anti configuration of cAMP in PDE4, but syn in PDE10
Cloning: expression of the catalytic domain in Escherichia coli

Cheung, Y.F.; Kan, Z.; Garrett-Engele, P.; Gall, I.; Murdoch, H.; Baillie, G.S.; Camargo, L.M.; Johnson, J.M.; Houslay, M.D.; Castle, J.C. PDE4B5, a novel, super-short, brain-specific cAMP phosphodiesterase-4 variant whose isoform-specifying N-terminal region is identical to that of cAMP phosphodiesterase-4D6 (PDE4D6) (2007), J. Pharmacol. Exp. Ther., 322, 600-609.
Organisms: Homo sapiens, Mus musculus
Protein: PDE4B (Q07343) (isoform PDE4B5, variant of PDE4B with a different 5'-terminus) [Homo sapiens]
Substrates and products: 3',5'-cAMP + H2O -> 5'-AMP [Homo sapiens]; adenosine 3',5'-cyclic phosphate + H2O -> adenosine 5'-phosphate [Mus musculus]
Inhibitors (-): cilomilast [Homo sapiens, Mus musculus]; rolipram [Homo sapiens, Mus musculus]
Ki: 0.000097 mM for cilomilast [Mus musculus]; 0.000114 mM for cilomilast (30°C) [Homo sapiens]; 0.000324 mM for rolipram [Mus musculus]; 0.00038 mM for rolipram (30°C) [Homo sapiens]
IC50: 0.000114 mM for cilomilast [Mus musculus]; 0.00038 mM for rolipram [Mus musculus]
KM: 0.0058 mM for adenosine 3',5'-cyclic phosphate [Mus musculus]; 0.0058 mM for cAMP (30°C) [Homo sapiens]
Localisation: cytosol (uneven and predominant localization) [Homo sapiens]; cytosol (PDE4B5 is distributed predominantly and unevenly within the cytosol) [Mus musculus]; plasma membrane (small part of enzyme is associated with the plasma membrane) [Homo sapiens]
Source tissue: brain (isoform PDE4B5 is brain-specific) [Homo sapiens]; brain (PDE4B5 is brain-specific) [Mus musculus]
Subunits: x * 58000, SDS-PAGE of isoform PDE4B5 [Homo sapiens]; isoform PDE4B5 is able to bind the scaffold protein DISC1 [Homo sapiens]
Molecular weight: 58000 Da [Mus musculus]; 58000 Da (x * 58000, SDS-PAGE of isoform PDE4B5) [Homo sapiens]
Names used: PDE4B5 (PDE4B5, a novel, super-short, brain-specific cAMP phosphodiesterase-4 variant whose isoform-specifying N-terminal region is identical to that of cAMP phosphodiesterase-4D6) [Mus musculus]

Alonso, G.D.; Schoijet, A.C.; Torres, H.N.; Flawia, M.M. TcrPDEA1, a cAMP-specific phosphodiesterase with atypical pharmacological properties from Trypanosoma cruzi (2007), Mol. Biochem. Parasitol., 152, 72-79.
Organisms: Trypanosoma cruzi
Protein: Q309F4 (Q309F4: isoform PDEA1)
Substrates and products: adenosine 3',5'-cyclic phosphate + H2O -> adenosine 5'-phosphate (no activity with cGMP); cAMP + H2O -> 5'-AMP; cGMP neither activates the enzyme nor competes as a substrate
Metals and ions: Mg2+ (required); Mg2+ (required for activity and stability); no effector: Ca2+, calmodulin
Activators (+): no effector: Ca2+, calmodulin
Inhibitors (-): not inhibitory: 3-isobutyl-1-methylxanthine, papaverine, theophylline; TcrPDEA1 is resistant to the typical phosphodiesterase inhibitors, such as IBMX, papaverine and theophylline
KM: 0.191 mM for adenosine 3',5'-cyclic phosphate; 0.191 mM for cAMP (pH 7.5, 30°C)
Variants: isoform PDEA1 is able to complement a yeast strain deficient in phosphodiesterase genes
Stability: Ca2+ required for stability
Cloning: expression in Saccharomyces cerevisiae
Names used: cAMP-specific phosphodiesterase; TcrPDEA1

Spoto, G.; della Malva, M.; Rubini, C.; Fioroni, M.; Piattelli, A.; Serra, E.; Di Nicola, M.; Santoleri, F. cAMP phosphodiesterase activity evaluation in human carcinoma of salivary glands (2006), Nucleosides Nucleotides Nucleic Acids, 25, 1113-1117.
Organisms: Homo sapiens
Source tissue: carcinoma cell (carcinoma of salivary gland); salivary gland (carcinoma of salivary gland)
Application: medicine (statistically significnat differences between cAMP-dependent phosphodiesterase activity in benign tumours and healthy control. Enzymatic activity in tumour groups analysed such as Warthin's tumour, pleomorphic adenoma. Or myoepithelioma, is about 50% lower than in control)

Narita, M.; Murata, T.; Shimizu, K.; Nakagawa, T.; Sugiyama, T.; Inui, M.; Hiramoto, K.; Tagawa, T. A role for cyclic nucleotide phosphodiesterase 4 in regulation of the growth of human malignant melanoma cells (2007), Oncol. Rep., 17, 1133-1139.
Organisms: Homo sapiens
Protein: isoform PDE4
Natural substrates and products: enzyme variants PDE4B and/or PDE4D regulate cell growth through cAMP targets in the HMG malignant melanoma cell
Inhibitors (-): Ro-20-1724 (inhibition of PDE4, resulting in increased intacelular cAMP); rolipram (inhibition of PDE4, resulting in increased intacelular cAMP)
Source tissue: melanoma cell line (gingiva-derived malignant melanoma cell, expression of variants PDE4B and PDE4D)
Application: medicine (enzyme variants PDE4B and/or PDE4D regulate cell growth through cAMP targets in the HMG malignant melanoma cell)

Brown, D.M.; Hutchison, L.; Donaldson, K.; MacKenzie, S.J.; Dick, C.A.; Stone, V. The effect of oxidative stress on macrophages and lung epithelial cells: the role of phosphodiesterases 1 and 4 (2007), Toxicol. Lett., 168, 1-6.
Organisms: Homo sapiens, Mus musculus
Protein: isoform PDE4 [Homo sapiens, Mus musculus]
Inhibitors (-): treatment with oxidant t-butylhydroperoxide results in release of significant amounts of interleukin-8, which is prevented by inhibition of enzyme isoforms PDE1 and PDE4 [Homo sapiens]; the oxidant t-butylhydroperoxide signifcantly increases the cytosolic calcium concentration. Inhibition of both isoforms PDE1 and PDE4 completely prevent the t-butylhydroperoxide stimulated TNF-alpha release [Mus musculus]
Source tissue: A-549 cell (lung epithelial cell) [Homo sapiens]; J-774 cell (macrophage cell) [Mus musculus]
Application: medicine (reactive oxygen-species mediated lung inflammation may be mediated at least in part by calcium and elevated enzyme activity associated with decreased caMP in both macorphages and epithelial cells) [Mus musculus, Homo sapiens]

Fisher, D.A.; Smith, J.F.; Pillar, J.S.; Denis, S.H.St.; Cheng, J.B. Isolation and characterization of PDE8A, a novel human cAMP-specific phosphodiesterase (1998), Biochem. Biophys. Res. Commun., 246, 570-577.
Organisms: Homo sapiens
Protein: PDE8A (O60658)
Substrates and products: adenosine 3',5'-cyclic phosphate + H2O -> adenosine 5'-phosphate; guanosine 3',5'-cyclic phosphate + H2O -> guanosine 5'-phosphate
Metals and ions: Mg2+ (the enzyme requires the presence of at least 1 mM Mn2+ or Mg2+ for maximal activity in vitro); Mn2+ (the enzyme requires the presence of at least 1 mM Mn2+ or Mg2+ for maximal activity in vitro)
Inhibitors (-): dipyridimole; the enzyme is insensitive (up to 100 mM) to a variety of PDE inhibitors including rolipram, zaprinast, vinpocetine, SKF-94120, and IBMX
IC50: 0.009 mM for dipyridimole
KM: 0.000055 mM for adenosine 3',5'-cyclic phosphate; 0.124 mM for guanosine 3',5'-cyclic phosphate
Source tissue: colon; ovary; small intestine; testis
Cloning: expression in baculovirus transfected Sf9 cells
Names used: cAMP-specific phosphodiesterase; high affinity cAMP-specific and IBMX-insensitive 3',5'-cyclic phosphodiesterase 8A; PDE8A

Sasaki, T.; Kotera, J.; Yuasa, K.; Omori, K. Identification of human PDE7B, a cAMP-specific phosphodiesterase (2000), Biochem. Biophys. Res. Commun., 271, 575-583.
Organisms: Homo sapiens
Substrates and products: adenosine 3',5'-cyclic phosphate + H2O -> adenosine 5'-phosphate
Inhibitors (-): 3-isobutyl-1-methylxanthine; dipyridamole; E4021; EHNA, milrinone, rolipram, and zaprinast, which are PDE2, PDE3, and PDE4 inhibitors, respectively, do not inhibit the PDE7B activity up to concentrations of 0.100 mM; SCH51866; vinpocetine
IC50: 0.0011 mM for dipyridamole; 0.0015 mM for SCH51866 (PDE7B expressed in transfected COS-7 cells); 0.0099 mM for 3-isobutyl-1-methylxanthine; 0.015 mM for E4021; 0.059 mM for vinpocetine
KM: 0.00013 mM for adenosine 3',5'-cyclic phosphate (PDE7B expressed in transfected COS-7 cells)
Source tissue: caudate nucleus; caudate putamen; heart; occipital pole; pancreas; skeletal muscle
Cloning: recombinant PDE7B expressed in transfected COS-7 cells
Names used: PDE7B

Gardner, C.; Robas, N.; Cawkill, D.; Fidock, M. Cloning and characterization of the human and mouse PDE7B, a novel cAMP-specific cyclic nucleotide phosphodiesterase (2000), Biochem. Biophys. Res. Commun., 272, 186-192.
Organisms: Homo sapiens, Mus musculus
Protein: PDE7B (Q9NP56) [Homo sapiens]; Pde7b (Q9QXQ1) [Mus musculus]
Substrates and products: adenosine 3',5'-cyclic phosphate + H2O -> adenosine 5'-phosphate [Mus musculus, Homo sapiens]; PDE7B does not hydrolyse cGMP [Mus musculus, Homo sapiens]
Inhibitors (-): 3-isobutyl-1-methyl-xanthine [Mus musculus]; 3-isobutyl-1-methylxanthine [Homo sapiens]; dipyridamole [Homo sapiens, Mus musculus]; zaprinast, rolipram, and milrinone do not significantly inhibit PDE7B [Homo sapiens, Mus musculus]
IC50: 0.00051 mM for dipyridamole (pH 7.4, 30°C) [Mus musculus]; 0.00194 mM for dipyridamole (pH 7.4, 30°C) [Homo sapiens]; 0.00381 mM for 3-isobutyl-1-methyl-xanthine (pH 7.4, 30°C) [Mus musculus]; 0.00737 mM for 3-isobutyl-1-methylxanthine (pH 7.4, 30°C) [Homo sapiens]
KM: 0.0001 mM for adenosine 3',5'-cyclic phosphate [Mus musculus]; 0.0002 mM for adenosine 3',5'-cyclic phosphate [Homo sapiens]
Cloning: expression in Sf9 insect cells [Mus musculus, Homo sapiens]
Names used: PDE7B [Mus musculus, Homo sapiens]

Pooley, L.; Shakur, Y.; Rena, G.; Houslay, M.D. Intracellular localization of the PDE4A cAMP-specific phosphodiesterase splice variant RD1 (RNPDE4A1A) in stably transfected human thyroid carcinoma FTC cell lines (1997), Biochem. J., 321 (Pt 1), 177-185.
Organisms: Rattus norvegicus
Protein: Pde4a (P54748)
Substrates and products: adenosine 3',5'-cyclic phosphate + H2O -> adenosine 5'-phosphate
Localisation: Golgi apparatus (PDE4A splice variant RD1 contains a membrane-association signal which allows the targeted expression of RD1 within the Golgi complex of human follicular thyroid carcinoma cell lines FTC133 and FTC236)
Source tissue: follicular thyroid carcinoma cell line (FTC133 and FTC236)
Cloning: cells of two human follicular thyroid carcinoma cell lines (FTC133, FTC236) are stably transfected with a cDNA encoding the PDE4A cAMP-specific phosphodiesterase (PDE) splice variant RD1 (RNPDE4A1A) so as to generate the cloned cell lines, FTC133A and FTC236A
Names used: PDE4A cAMP-specific phosphodiesterase splice variant RD1; RNPDE4A1A

Shepherd, M.; McSorley, T.; Olsen, A.E.; Johnston, L.A.; Thomson, N.C.; Baillie, G.S.; Houslay, M.D.; Bolger, G.B. Molecular cloning and subcellular distribution of the novel PDE4B4 cAMP-specific phosphodiesterase isoform (2003), Biochem. J., 370, 429-438.
Organisms: Rattus norvegicus
Protein: Pde4b (P14646)
Natural substrates and products: adenosine 3',5'-cyclic phosphate + H2O -> adenosine 5'-phosphate (PDE4B4 isoform may have a distinct functional role in regulating cAMP levels in specific cell types)
Substrates and products: adenosine 3',5'-cyclic phosphate + H2O -> adenosine 5'-phosphate
Inhibitors (-): rolipram (i.e. 4-[3-(cyclopentoxyl)-4-methoxyphenyl]-2-pyrrolidinone)
IC50: 0.000083 mM for rolipram
KM: 0.0054 mM for adenosine 3',5'-cyclic phosphate
Localisation: cytosol
Source tissue: brain; liver; skeletal muscle
Post-translational modification: phosphoprotein (treatment of COS7 cells with forskolin, to elevate cAMP levels, produced activation of PDE4B4, which is associated with the phosphorylation of PDE4B4 on Ser-56 within UCR1)
Cloning: expression of PDE4B4 cDNA in COS7 cells. Treatment of COS7 cells with forskolin, to elevate cAMP levels, produced activation of PDE4B4, which is associated with the phosphorylation of PDE4B4 on Ser56 within UCR1
Names used: PDE4B4

D'Angelo, M.A.; Sanquineti, S.; Reece, J.M.; Birnbaumer, L.; Torres, H.N.; Flawia, M.M. Identification, characterization and subcellular localization of TcPDE1, a novel cAMP-specific phosphodiesterase from Trypanosoma cruzi (2004), Biochem. J., 378, 63-72.
Organisms: Trypanosoma cruzi
Protein: PDE1 (Q6XG56)
Substrates and products: adenosine 3',5'-cyclic phosphate + H2O -> adenosine 5'-phosphate
Metals and ions: Mg2+ (activity was higher in the presence of Mn2+ than Mg2+ as cofactor); Mn2+ (activity was higher in the presence of Mn2+ than Mg2+ as cofactor)
Inhibitors (-): 3-isobutyl-1-methylxanthine; dipyridamole; erythro-9-(2-hydroxy-3-nonyl)-adenine hydrochloride; papaverine; rolipram; vinpocetine
IC50: 0.017 mM for dipyridamole; 0.111 mM for papaverine; 0.134 mM for vinpocetine; 0.217 mM for erythro-9-(2-hydroxy-3-nonyl)-adenine hydrochloride
KM: 0.0073 mM for adenosine 3',5'-cyclic phosphate
Localisation: flagellum; plasma membrane
Names used: cAMP-specific phosphodiesterase; TcPDE1

Bian, H.; Zhang, J.; Wu, P.; Lori, A.; Varty, Y.J.; Maywood, T.; Hey, J.A.; Wang, P. Differential type 4 cAMP-specific phosphodiesterase (PDE4) expression and functional sensitivity to PDE4 inhibitors among rats, monkeys and humans (2004), Biochem. Pharmacol., 68, 2229-2236.
Organisms: Homo sapiens, Rattus norvegicus
Protein: PDE4A (P27815), PDE4B (Q07343), PDE4C (Q08493), PDE4D (Q08499) [Homo sapiens]; Pde4d (P14270), Pde4b (P14646), Pde4a (P54748) (Pde4d (P14270): Sprague-Dawley, male; Pde4b (P14646): Sprague-Dawley, male) [Rattus norvegicus]
Inhibitors (-): rolipram [Homo sapiens, Rattus norvegicus]; SB 207499 [Homo sapiens, Rattus norvegicus]; SCH 351591 [Homo sapiens, Rattus norvegicus]
IC50: 0.000105 mM for SCH 351591 [Homo sapiens]; 0.000109 mM for SCH 351591 [Rattus norvegicus]; 0.000113 mM for SB 207499 [Homo sapiens]; 0.000117 mM for SB 207499 [Rattus norvegicus]; 0.000143 mM for rolipram [Rattus norvegicus]; 0.000148 mM for rolipram [Homo sapiens]
Source tissue: adrenal gland [Homo sapiens, Rattus norvegicus]; adrenal gland (weak activity) [Homo sapiens]; aorta [Homo sapiens, Rattus norvegicus]; aorta (weak activity) [Homo sapiens]; brain [Homo sapiens, Rattus norvegicus]; brain (high activity) [Rattus norvegicus]; liver [Homo sapiens, Rattus norvegicus]; liver (weak activity) [Homo sapiens]; mRNA expression levels of PDEs 4A, 4B, 4C and 4D are significantly higher in rats than in humans. Higher PDE4 expression levels are correlated with a higher enzyme activity level in rat leukocytes [Homo sapiens, Rattus norvegicus]; renal artery [Homo sapiens, Rattus norvegicus]; renal artery (high activity) [Rattus norvegicus]; renal artery (weak activity) [Homo sapiens]; stomach [Homo sapiens, Rattus norvegicus]; testis [Rattus norvegicus]; testis (high activity) [Homo sapiens, Rattus norvegicus]
Names used: PDE4A [Homo sapiens, Rattus norvegicus]; PDE4B [Homo sapiens, Rattus norvegicus]; PDE4C [Rattus norvegicus, Homo sapiens]; PDE4D [Homo sapiens, Rattus norvegicus]

Lynch, M.J.; Baillie, G.S.; Houslay, M.D. cAMP-specific phosphodiesterase-4D5 (PDE4D5) provides a paradigm for understanding the unique non-redundant roles that PDE4 isoforms play in shaping compartmentalized cAMP cell signalling (2007), Biochem. Soc. Trans., 35, 938-941.
Organisms: Homo sapiens
Natural substrates and products: PDE4D5 plays a nonredundant and functionally significant role in its interaction with beta-arrestin and in the mechanics of beta2-adrenergic receptor signalling
Source tissue: HEK-293 cell
Names used: cAMP-specific phosphodiesterase-4D5; PDE4D5

Kovala, T.; Sanwal, B.D.; Ball, E.H. Recombinant expression of a type IV, cAMP-specific phosphodiesterase: Characterization and structure-function studies of deletion mutants (1997), Biochemistry, 36, 2968-2976.
Organisms: Rattus norvegicus
Substrates and products: adenosine 3',5'-cyclic phosphate + H2O -> adenosine 5'-phosphate
Metals and ions: Co2+ (the enzyme is able to use Mg2+, Co2+, and Mn2+, but not Zn2+); Mg2+ (the enzyme is able to use Mg2+, Co2+, and Mn2+, but not Zn2+); Mn2+ (0.015 mM, 20fold increase in activity)
Inhibitors (-): 4-[(3-butoxy-4-methoxyphenyl)methyl]-2-imidazolidinone (competitive); methylisobutylxanthine; removal of the last 35 amino acids of an N-terminal 80-residue highly conserved region (UCR2) results in a 6fold increase in PDE activity, providing evidence that this part of the molecule acts as an intramolecular inhibitor; rolipram
Ki: 0.0018 mM for 4-[(3-butoxy-4-methoxyphenyl)methyl]-2-imidazolidinone
IC50: 0.0004 mM for rolipram; 0.002 mM for Ro20-1724; 0.04 mM for methylisobutylxanthine
Cloning: full coding sequence of the phosphodiesterase PDE4D1 is inserted in the bacterial expression vector pGEX-KG. N- and C-terminal truncations are also placed in the same vector, allowing the expression and purification of glutathione S-transferase (GST)-PDE fusion proteins using glutathione-Sepharose
Purification: GST-rPDE4D1 fusion protein
Names used: PDE4D1

Cherry, J.A.; Thompson, B.E.; Pho, V. Diazepam and rolipram differentially inhibit cyclic AMP-specific phosphodiesterases PDE4A1 and PDE4B3 in the mouse (2001), Biochim. Biophys. Acta, 1518, 27-35.
Organisms: Mus musculus
Protein: Pde4a (O89084), Pde4b (Q9QXI7)
Substrates and products: adenosine 3',5'-cyclic phosphate + H2O -> adenosine 5'-phosphate
Inhibitors (-): diazepam; isobutylmethylxanthine (0.1 mM, 14% inhibition; 0.1 mM, 32% inhibition); Milrinone (0.1 mM, 93% inhibition); Ro 20-1724 (0.1 mM, 12% inhibition; 0.1 mM, 4% inhibition); rolipram (0.1 mM, 4% inhibition; 0.1 mM, 7% inhibition); zaprinast (0.1 mM, 67% inhibition; 0.1 mM, 72% inhibition)
Ki: 0.0183 mM for diazepam; 0.0493 mM for diazepam
IC50: 0.00017 mM for rolipram; 0.0011 mM for rolipram; 0.0094 mM for diazepam; 0.043 mM for diazepam
KM: 0.007 mM for adenosine 3',5'-cyclic phosphate; 0.0092 mM for adenosine 3',5'-cyclic phosphate
Subunits: x * 83000, SDS-PAGE; x * 93000, SDS-PAGE
Molecular weight: 83000 Da (x * 83000, SDS-PAGE); 93000 Da (x * 93000, SDS-PAGE)
Names used: PDE4A1; PDE4B3